YPEL2 (Homo sapiens): relations recorded in Comparative Toxicogenomics Database
This database curates links between chemicals and genes. Its gene-to-gene pairs are inferred by rule, often only because both genes are linked to the same chemical, so the cited papers may not show a direct effect.

YPEL2 has its expression controlled by INS [PMID 28628672]; NOG [PMID 27188386]; PIK3CA [PMID 20453058].
YPEL2 has its state changed by AQP7 [PMID 11972053, 32406909]; AQP9 [PMID 11972053, 19341753, 32406909]; AS3MT [PMID 28537708, 32406909]; CTSL [PMID 23968587, 32406909]; GSTO1 [PMID 16930657, 32406909]; PNP [PMID 12928150, 19248796, 32406909]; SLCO1B1 [PMID 16479312, 32406909].
YPEL2 is affected by 17beta-estradiol [PMID 22574217, 31614463, 32145629]; 2,2',4,4'-Tetrabromodiphenyl ether [PMID 19095052]; 3-isobutyl-1-methyl-7H-xanthine [PMID 28628672]; 5-aza-2'-deoxycytidine [PMID 21095227]; Arsenic [PMID 32525701]; Enterolactone [PMID 19167446]; Lactic Acid [PMID 30851411]; N(alpha)-methyl-L-tryptophan [PMID 31054353]; Resveratrol [PMID 19167446]; S-(1,2-dichlorovinyl)-L-cysteine [PMID 33725128]; Silver [PMID 26014281]; acrylamide [PMID 32763439]; aflatoxin B1 [PMID 27153756]; all-trans-retinoic acid [PMID 23724009]; arsenite(3-) [PMID 32406909]; atrazine [PMID 22378314]; benzo[a]pyrene [PMID 19770486, 26238291, 27901495]; benzo[a]pyrene diol epoxide I [PMID 20382639]; bisphenol A [PMID 29275510]; bisphenol F [PMID 28628672]; cisplatin [PMID 27392435]; clothianidin [PMID 31626844]; coumestrol [PMID 19167446]; crotonaldehyde [PMID 20471460]; cyclosporin A [PMID 27989131].
YPEL2 is affected by dexamethasone [PMID 28628672]; dorsomorphin [PMID 27188386]; entinostat [PMID 26272509, 27188386]; ethyl methanesulfonate [PMID 23649840]; formaldehyde [PMID 23649840]; indometacin [PMID 28628672]; leflunomide [PMID 28988120]; melphalan [PMID 22363485]; methyl methanesulfonate [PMID 23649840]; methylmercury chloride [PMID 28001369]; methylparaben [PMID 31745603]; naphthoquinone [PMID 23811387]; phenethyl isothiocyanate [PMID 26678675]; polychlorobiphenyl [PMID 21334430]; quercetin [PMID 21632981]; silicon dioxide [PMID 25895662]; sunitinib [PMID 31533062]; trichostatin A [PMID 24935251, 26272509, 27188386, 28542535]; urethane [PMID 28818685]; valproic acid [PMID 17963808, 23179753, 23527032, 24383497, 25979313, 26272509 and 3 more]; vorinostat [PMID 26272509, 27188386].
YPEL2 is in a complex with G3BP1.